A drug

Efficacy
  Anti-inflammatory, Antioxidant

The drug described above: Midismase (genetical recombination) (JAN)
KEGG drug D09533

Cross-references
  PubChem: 96026213
